Compound: Isochavicol
KEGG compound C20464
Also called: t-Anol; trans-Anol; (E)-4-Propenylphenol; (E)-4-Hydroxypropenylbenzene

[Properties]
* Formula: C9H10O
* Exact mass: 134.0732
* Mol weight: 134.17

[Reactions]
* Isochavicol + S-Adenosyl-L-methionine <=> Anethole + S-Adenosyl-L-homocysteine (R10252, EC 2.1.1.279)
* Coumaryl acetate + NADPH + H+ <=> Isochavicol + Acetate + NADP+ (R10289, EC 1.1.1.319)

[Pathways]
* Phenylpropanoid biosynthesis (map00940)
* Biosynthesis of secondary metabolites (map01110)

[Cross-references]
* CAS: 20649-39-2 539-12-8
* PubChem: 163312201
